MNXR105837: Y+LAT2 Utilized transport

Reaction: L-histidine [side 1] + Na(+) [side 2] + L-glutamine [side 2] = L-histidine [side 2] + Na(+) [side 1] + L-glutamine [side 1]
Mass and charge balanced. Transport between compartments.
Compounds:
- L-histidine (MNXM1107769; chebi:57595), C6H9N3O2, charge 0, SMILES [NH3+][C@@H](CC1=CNC=N1)C(=O)[O-]
- Na(+) (MNXM27; chebi:29101), Na, charge 1, SMILES [Na+]
- L-glutamine (MNXM37; chebi:58359), C5H10N2O3, charge 0, SMILES NC(=O)CC[C@H]([NH3+])C(=O)[O-]

The same reaction in each source database:
- BiGG r1925 (Y+LAT2 Utilized transport): L-Glutamine [cytosol] + Sodium [cytosol] + L-Histidine [extracellular] = L-Histidine [cytosol] + L-Glutamine [extracellular] + Sodium [extracellular]
- VMH r1925: Sodium [extracellular] + L-glutamine [extracellular] + L-histidine [cytosol] => Sodium [cytosol] + L-glutamine [cytosol] + L-histidine [extracellular]
